Kim2021 - Development of a Genome-Scale Metabolic Model and Phenome Analysis of the Probiotic Escherichia coli Strain Nissle 1917 (BioModels BIOMD0000001062): Phenylalanine metabolism
Organism: Escherichia coli
3 reactions and 5 genes.
The model assigns no subsystems; reactions are grouped by the KEGG pathway of their KEGG reaction, so a group may be only a fragment of its pathway.

reaction | equation | compartment | EC | gene rule | PMID
Acetaldehyde dehydrogenase (acetylating) | Acetaldehyde + Nicotinamide adenine dinucleotide + Coenzyme A <=> Nicotinamide adenine dinucleotide - reduced + Acetyl-CoA + H+ | cytosol | 1.2.1.10 | adhE | -
Phenylalanine transaminase | L-Phenylalanine + 2-Oxoglutarate <=> L-Glutamate + Phenylpyruvate | cytosol | 2.6.1.57, 2.6.1.5, 2.6.1.9, 2.6.1.1 | tyrB or aspC or ilvE | -
3-oxoadipyl-CoA thiolase | 3-Oxoadipyl-CoA + Coenzyme A => Acetyl-CoA + Succinyl-CoA | cytosol | 2.3.1.16, 2.3.1.174 | C_RS16335 | -